Pathway figure: Mevalonate pathway for cholesterol biosynthesis showing the effects of inhibition of HMG-CoA reductase by statins
Paper: Pleiotropic effects of statins. Narasaraju Kavalipati, et al. Indian J Endocrinol Metab. 2015 Sep-Oct;19(5):554-562. PMC4566334, Figure 2

Caption: Mevalonate pathway for cholesterol biosynthesis showing the effects of inhibition of HMG-CoA reductase by statins. Statins decrease the isoprenylation of signaling molecules, which leads to modulation (↑[increase]/↓[decrease]) of various signaling pathways. Mitohormesis: Increased stress defense against oxidative damage to mitochondria and tissues. eNOS: Endothelial nitric oxide synthetase; ET-1: Endothelin-1; ETC: Electron transport chain; NADPH: Nicotinamide adenine dinucleotide phosphate (reduced); PAI-1: Plasminogen activator inhibitor-1; t-PA: Tissue-type plasminogen activator
